RHEA:23900: microsomal epoxide hydrolase

Enzyme classification: EC 3.3.2.9, microsomal epoxide hydrolase
Equation: cis-stilbene oxide + H2O = (1R,2R)-hydrobenzoin
Left side:
- cis-stilbene oxide: CHEBI:50004; formula C14H12O, charge 0; SMILES c1ccc([C@H]2O[C@H]2c2ccccc2)cc1
- H2O [water]: CHEBI:15377; formula H2O, charge 0; SMILES O
Right side:
- (1R,2R)-hydrobenzoin [(R,R)-hydrobenzoin]: CHEBI:50014; formula C14H14O2, charge 0; SMILES O[C@H](c1ccccc1)[C@H](O)c1ccccc1
Reaction SMILES (left to right): C1=CC=C([C@H]2O[C@H]2C2=CC=CC=C2)C=C1.[H]O[H]>>O[C@H](C1=CC=CC=C1)[C@H](O)C1=CC=CC=C1
Status: approved, chemically balanced.
Gene Ontology function: GO:0033961 cis-stilbene-oxide hydrolase activity
Cross-references: MetaCyc 3.3.2.9-RXN; KEGG R07627
Specific form of: an epoxide + H2O = an ethanediol (RHEA:19037)

Enzymes curated in Swiss-Prot (9 proteins, 8 organisms):
- Bombyx mori (Silk moth): JHEH, Juvenile hormone epoxide hydrolase (Q6U6J0; experimental; PMID:15681225)
- Ctenocephalides felis (Cat flea): EH2, Juvenile hormone epoxide hydrolase 2 (Q8MZR5; by similarity); EH1, Juvenile hormone epoxide hydrolase 1 (Q8MZR6; experimental; PMID:12125060)
- Homo sapiens (Human): EPHX1, Epoxide hydrolase 1 (P07099; physiological direction left-to-right; experimental; PMID:24958911)
- Rattus norvegicus (Rat): Ephx1, Epoxide hydrolase 1 (P07687; physiological direction left-to-right; experimental; PMID:9854022)
- Manduca sexta (Tobacco hawkmoth) (Tobacco hornworm): Juvenile hormone epoxide hydrolase (Q25489; by similarity)
- Mus musculus (Mouse): Ephx1, Epoxide hydrolase 1 (Q9D379; physiological direction left-to-right; by similarity)
- Oryctolagus cuniculus (Rabbit): EPHX1, Epoxide hydrolase 1 (P04068; physiological direction left-to-right; by similarity)
- Sus scrofa (Pig): EPHX1, Epoxide hydrolase 1 (P79381; physiological direction left-to-right; by similarity)

Literature: PMID:11154734, PMID:15822179, PMID:15748653, PMID:12020347, PMID:12125060, PMID:15681225
